RHEA:32223: ADP-dependent NAD(P)H-hydrate dehydratase

Enzyme classification: EC 4.2.1.136, ADP-dependent NAD(P)H-hydrate dehydratase
Equation: (6S)-NADHX + ADP = AMP + phosphate + NADH + H(+)
Left side:
- (6S)-NADHX [(S)-NADHX(2−)]: CHEBI:64074; formula C21H29N7O15P2, charge -2; SMILES NC(=O)C1=CN([C@@H]2O[C@H](COP(=O)([O-])OP(=O)([O-])OC[C@H]3O[C@@H](n4cnc5c(N)ncnc54)[C@H](O)[C@@H]3O)[C@@H](O)[C@H]2O)[C@@H](O)CC1
- ADP [ADP(3−)]: CHEBI:456216; formula C10H12N5O10P2, charge -3; SMILES Nc1ncnc2c1ncn2[C@@H]1O[C@H](COP(=O)([O-])OP(=O)([O-])[O-])[C@@H](O)[C@H]1O
Right side:
- AMP [adenosine 5'-monophosphate(2−)]: CHEBI:456215; formula C10H12N5O7P, charge -2; SMILES Nc1ncnc2c1ncn2[C@@H]1O[C@H](COP(=O)([O-])[O-])[C@@H](O)[C@H]1O
- phosphate [hydrogenphosphate]: CHEBI:43474; formula HO4P, charge -2; SMILES O=P([O-])([O-])O
- NADH [NADH(2−)]: CHEBI:57945; formula C21H27N7O14P2, charge -2; SMILES NC(=O)C1=CN([C@@H]2O[C@H](COP(=O)([O-])OP(=O)([O-])OC[C@H]3O[C@@H](n4cnc5c(N)ncnc54)[C@H](O)[C@@H]3O)[C@@H](O)[C@H]2O)C=CC1
- H(+) [hydron]: CHEBI:15378; formula H, charge 1; SMILES [H+]
Reaction SMILES (left to right): NC(=O)C1=CN([C@@H]2O[C@H](COP(=O)([O-])OP(=O)([O-])OC[C@H]3O[C@@H](N4C=NC5=C4N=CN=C5N)[C@H](O)[C@@H]3O)[C@@H](O)[C@H]2O)[C@@H](O)CC1.NC1=NC=NC2=C1N=CN2[C@@H]1O[C@H](COP(=O)([O-])OP(=O)([O-])[O-])[C@@H](O)[C@H]1O>>NC1=NC=NC2=C1N=CN2[C@@H]1O[C@H](COP(=O)([O-])[O-])[C@@H](O)[C@H]1O.O=P([O-])([O-])O.NC(=O)C1=CN([C@@H]2O[C@H](COP(=O)([O-])OP(=O)([O-])OC[C@H]3O[C@@H](N4C=NC5=C4N=CN=C5N)[C@H](O)[C@@H]3O)[C@@H](O)[C@H]2O)C=CC1.[H+]
Status: approved, chemically balanced.
Gene Ontology function: GO:0052855 ADP-dependent NAD(P)H-hydrate dehydratase activity
Cross-references: EcoCyc RXN0-6727; MetaCyc RXN0-6727; KEGG R10267

Enzymes curated in Swiss-Prot (49 proteins, 49 organisms):
- Bacillus subtilis (strain 168): nnrD, ADP-dependent (S)-NAD(P)H-hydrate dehydratase (P94368; physiological direction left-to-right; experimental; PMID:22940582)
- Escherichia coli (strain K12): nnr, Bifunctional NAD(P)H-hydrate repair enzyme Nnr (P31806; experimental; PMID:21994945)
- Aquifex aeolicus (strain VF5): nnr, Bifunctional NAD(P)H-hydrate repair enzyme Nnr (O67377)
- Archaeoglobus fulgidus (strain ATCC 49558 / DSM 4304 / JCM 9628 / NBRC 100126 / VC-16): nnr, Bifunctional NAD(P)H-hydrate repair enzyme Nnr (O29407)
- Bordetella pertussis (strain Tohama I / ATCC BAA-589 / NCTC 13251): nnrD, ADP-dependent (S)-NAD(P)H-hydrate dehydratase (Q7VU32; by sequence model)
- Cenarchaeum symbiosum (strain A): nnrD, ADP-dependent (S)-NAD(P)H-hydrate dehydratase (A0RU82; by sequence model)
- Corynebacterium glutamicum (strain ATCC 13032 / DSM 20300 / JCM 1318 / BCRC 11384 / CCUG 27702 / LMG 3730 / NBRC 12168 / NCIMB 10025 / NRRL B-2784 / 534): nnr, Bifunctional NAD(P)H-hydrate repair enzyme Nnr (Q8NSS3)
- Coxiella burnetii (strain RSA 493 / Nine Mile phase I): nnr, Bifunctional NAD(P)H-hydrate repair enzyme Nnr (Q83CM5)
- Dictyoglomus turgidum (strain DSM 6724 / Z-1310): nnr, Bifunctional NAD(P)H-hydrate repair enzyme Nnr (B8E2P6)
- Enterococcus faecalis (strain ATCC 700802 / V583): nnrD, ADP-dependent (S)-NAD(P)H-hydrate dehydratase (Q833Y3; by sequence model)
- Flavobacterium psychrophilum (strain ATCC 49511 / DSM 21280 / CIP 103535 / JIP02/86): nnrD, ADP-dependent (S)-NAD(P)H-hydrate dehydratase (A6GXW4; by sequence model)
- Gloeobacter violaceus (strain ATCC 29082 / PCC 7421): nnr, Bifunctional NAD(P)H-hydrate repair enzyme Nnr (Q7NIE6)
- Haloterrigena turkmenica (strain ATCC 51198 / DSM 5511 / JCM 9101 / NCIMB 13204 / VKM B-1734 / 4k) (Halococcus turkmenicus): nnrD, ADP-dependent (S)-NAD(P)H-hydrate dehydratase (D2RXF6; by sequence model)
- Helicobacter pylori (strain ATCC 700392 / 26695) (Campylobacter pylori): nnr, Bifunctional NAD(P)H-hydrate repair enzyme Nnr (P56176)
- Helicobacter pylori (strain J99 / ATCC 700824) (Campylobacter pylori J99): nnr, Bifunctional NAD(P)H-hydrate repair enzyme Nnr (Q9ZJM4)
- Hyperthermus butylicus (strain DSM 5456 / JCM 9403 / PLM1-5): nnr, Bifunctional NAD(P)H-hydrate repair enzyme Nnr (A2BLC0)
- Korarchaeum cryptofilum (strain OPF8): nnr, Bifunctional NAD(P)H-hydrate repair enzyme Nnr (B1L3W1)
- Lactiplantibacillus plantarum (strain ATCC BAA-793 / NCIMB 8826 / WCFS1) (Lactobacillus plantarum): nnrD, ADP-dependent (S)-NAD(P)H-hydrate dehydratase (F9UN92; by sequence model)
- Lactococcus lactis subsp. lactis (strain IL1403) (Streptococcus lactis): nnrD, ADP-dependent (S)-NAD(P)H-hydrate dehydratase (Q9CIU7; by sequence model)
- Leishmania braziliensis: LBRM_14_1360, Bifunctional NAD(P)H-hydrate repair enzyme (A4H7T9)
- Leishmania infantum: LINJ_14_1270, Bifunctional NAD(P)H-hydrate repair enzyme (A4HW65)
- Leishmania major: LMJF_14_1190, Bifunctional NAD(P)H-hydrate repair enzyme (Q4QFL5)
- Listeria monocytogenes serovar 1/2a (strain ATCC BAA-679 / EGD-e): nnrD, ADP-dependent (S)-NAD(P)H-hydrate dehydratase (Q8Y6R2; by sequence model)
- Methanocaldococcus jannaschii (strain ATCC 43067 / DSM 2661 / JAL-1 / JCM 10045 / NBRC 100440) (Methanococcus jannaschii): nnr, Bifunctional NAD(P)H-hydrate repair enzyme Nnr (Q58981)
- Methanopyrus kandleri (strain AV19 / DSM 6324 / JCM 9639 / NBRC 100938): nnr, Bifunctional NAD(P)H-hydrate repair enzyme Nnr (Q8TX67)
- Methanospirillum hungatei JF-1 (strain ATCC 27890 / DSM 864 / NBRC 100397 / JF-1): nnr, Bifunctional NAD(P)H-hydrate repair enzyme Nnr (Q2FT57)
- Methanothermobacter thermautotrophicus (strain ATCC 29096 / DSM 1053 / JCM 10044 / NBRC 100330 / Delta H) (Methanobacterium thermoautotrophicum): nnr, Bifunctional NAD(P)H-hydrate repair enzyme Nnr (O27324)
- Moorella thermoacetica (strain ATCC 39073 / JCM 9320): nnr, Bifunctional NAD(P)H-hydrate repair enzyme Nnr (Q2RGI2)
- Mycobacterium leprae (strain TN): nnr, Bifunctional NAD(P)H-hydrate repair enzyme Nnr (P37391)
- Mycobacterium tuberculosis (strain ATCC 25618 / H37Rv): nnr, Bifunctional NAD(P)H-hydrate repair enzyme Nnr (P9WF11)
- Mycobacterium tuberculosis (strain CDC 1551 / Oshkosh): nnr, Bifunctional NAD(P)H-hydrate repair enzyme Nnr (P9WF10)
- Natrialba magadii (strain ATCC 43099 / DSM 3394 / CCM 3739 / CIP 104546 / IAM 13178 / JCM 8861 / NBRC 102185 / NCIMB 2190 / MS3) (Natronobacterium magadii): nnrD, ADP-dependent (S)-NAD(P)H-hydrate dehydratase (D3SQW0; by sequence model)
- Neisseria gonorrhoeae (strain ATCC 700825 / FA 1090): nnrD, ADP-dependent (S)-NAD(P)H-hydrate dehydratase (Q5F8G9; by sequence model)
- Neisseria meningitidis serogroup B (strain ATCC BAA-335 / MC58): nnrD1, ADP-dependent (S)-NAD(P)H-hydrate dehydratase (Q9JRZ9; by sequence model)
- Nitrosopumilus maritimus (strain SCM1): nnrD, ADP-dependent (S)-NAD(P)H-hydrate dehydratase (A9A498; by sequence model)
- Pyrobaculum aerophilum (strain ATCC 51768 / DSM 7523 / JCM 9630 / CIP 104966 / NBRC 100827 / IM2): nnr, Bifunctional NAD(P)H-hydrate repair enzyme Nnr (Q8ZV04)
- Rhodopirellula baltica (strain DSM 10527 / NCIMB 13988 / SH1): nnrD, ADP-dependent (S)-NAD(P)H-hydrate dehydratase (Q7UFW7; by sequence model)
- Salinibacter ruber (strain DSM 13855 / M31): nnr, Bifunctional NAD(P)H-hydrate repair enzyme Nnr (Q2S580)
- Staphylococcus aureus (strain NCTC 8325 / PS 47): nnrD, ADP-dependent (S)-NAD(P)H-hydrate dehydratase (Q2G2P8; by sequence model)
- Streptococcus pneumoniae (strain ATCC BAA-255 / R6): nnrD, ADP-dependent (S)-NAD(P)H-hydrate dehydratase (Q8DQD2; by sequence model)
- Streptococcus thermophilus: nnrD, ADP-dependent (S)-NAD(P)H-hydrate dehydratase (P96051; by sequence model)
- Synechocystis sp. (strain ATCC 27184 / PCC 6803 / Kazusa): nnr, Bifunctional NAD(P)H-hydrate repair enzyme Nnr (P74217)
- Thermanaerovibrio acidaminovorans (strain ATCC 49978 / DSM 6589 / Su883) (Selenomonas acidaminovorans): nnr, Bifunctional NAD(P)H-hydrate repair enzyme Nnr (D1BAA5)
- Thermodesulfovibrio yellowstonii (strain ATCC 51303 / DSM 11347 / YP87): nnr, Bifunctional NAD(P)H-hydrate repair enzyme Nnr (B5YIM0)
- Thermofilum pendens (strain DSM 2475 / Hrk 5): nnr, Bifunctional NAD(P)H-hydrate repair enzyme Nnr (A1S0R2)
- Thermosynechococcus vestitus (strain NIES-2133 / IAM M-273 / BP-1): nnr, Bifunctional NAD(P)H-hydrate repair enzyme Nnr (Q8DGC3)
- Thermotoga maritima (strain ATCC 43589 / DSM 3109 / JCM 10099 / NBRC 100826 / MSB8): nnr, Bifunctional NAD(P)H-hydrate repair enzyme Nnr (Q9X024)
- Vibrio cholerae serotype O1 (strain ATCC 39315 / El Tor Inaba N16961): nnr, Bifunctional NAD(P)H-hydrate repair enzyme Nnr (Q9KMX5)
- Xanthomonas campestris pv. campestris (strain ATCC 33913 / DSM 3586 / NCPPB 528 / LMG 568 / P 25): nnrD, ADP-dependent (S)-NAD(P)H-hydrate dehydratase (Q8PBP3; by sequence model)

Literature: PMID:21994945
